Caption: Crosstalk between microbiota and Trp metabolism in the TME. Microbiota-regulated Trp metabolism promotes breast cancer progression through dual mechanisms. In the TME, IDO1 upregulation in cancer cells depletes Trp and accumulates Kyn. Trp starvation activates GCN2 in CD8+ T cells, impairing their function. Kyn activates the AhR in immune cells, driving PD-L1 expression and Tregs differentiation to suppress antitumor immunity. AhR signaling also directly enhances tumor cell growth. These pathways collectively establish an immunosuppressive microenvironment that enables immune escape and tumor progression
Paper: Gut microbiota-regulated tryptophan metabolism in breast cancer: mechanisms and therapeutic perspectives. Jiaxi Yan, et al. Front Oncol. 2026 Feb 25;16(NA). PMC12975455, F3
Pathway figure: Crosstalk between microbiota and Trp metabolism in the TME
